Organism: Saccharomyces cerevisiae S288C
Source: Gene Ontology annotations (SGD)

Targets (2):
- IRE1 (S000001121), bifunctional endoribonuclease/protein kinase IRE1: target of phosphoprotein phosphatase activity, direct assay, PMID 16990850
- SIC1 (S000004069), cyclin-dependent protein serine/threonine kinase inhibiting protein SIC1: target of phosphoprotein phosphatase activity, direct assay, PMID 17673172; target of phosphoprotein phosphatase activity, mutant phenotype, PMID 17673172

Protein: DCR2
Regulator gene: S000004353, phosphoprotein phosphatase
